compound 31 [PMID: 22902653]
Type: synthetic organic

Targets:
LIM domain kinase 1 [LIMK1] (inhibitor, inhibition; pIC50 7.2; human; PMID 22902653)
LIM domain kinase 2 [LIMK2] (inhibitor, inhibition; pIC50 7.4; human; PMID 22902653)
testis associated actin remodelling kinase 1 [TESK1] (inhibitor, inhibition; pIC50 6.3; human; PMID 22902653)
testis associated actin remodelling kinase 2 [TESK2] (inhibitor, inhibition; pIC50 6.6; human; PMID 22902653)